MNXR96238: Betaine-aldehyde dehydrogenase

Reaction: 2 H(+) (MNXM1) + glycine betaine (MNXM289) + NADPH (MNXM738702) = betaine aldehyde (MNXM457) + NADP(+) (MNXM5) + H2O (WATER)
Mass and charge balanced.
Compounds:
- H(+) (MNXM1; mnx:PROTON), H, charge 1, SMILES [H+]
- glycine betaine (MNXM289; chebi:17750), C5H11NO2, charge 0, SMILES C[N+](C)(C)CC(=O)[O-]
- NADPH (MNXM738702; chebi:57783), C21H26N7O17P3, charge -4, SMILES NC(=O)C1=CN([C@@H]2O[C@H](COP(=O)([O-])OP(=O)([O-])OC[C@H]3O[C@@H](N4C=NC5=C4N=CN=C5N)[C@H](OP(=O)([O-])[O-])[C@@H]3O)[C@@H](O)[C@H]2O)C=CC1
- betaine aldehyde (MNXM457; chebi:15710), C5H12NO, charge 1, SMILES C[N+](C)(C)CC=O
- NADP(+) (MNXM5; chebi:58349), C21H25N7O17P3, charge -3, SMILES NC(=O)C1=CC=C[N+]([C@@H]2O[C@H](COP(=O)([O-])OP(=O)([O-])OC[C@H]3O[C@@H](N4C=NC5=C4N=CN=C5N)[C@H](OP(=O)([O-])[O-])[C@@H]3O)[C@@H](O)[C@H]2O)=C1
- H2O (WATER; mnx:WATER), H2O, charge 0, SMILES [H]O[H]
EC numbers: 1.2.1.19 (aminobutyraldehyde dehydrogenase); 1.2.1.8 (betaine-aldehyde dehydrogenase)

The same reaction in each source database:
- BiGG BETALDHy (Betaine-aldehyde dehydrogenase): Glycine betaine + 2 H+ + Nicotinamide adenine dinucleotide phosphate - reduced = Betaine aldehyde + H2O H2O + Nicotinamide adenine dinucleotide phosphate
- KEGG R02566 (p-cumic alcohol:NADP+ oxidoreductase): Betaine aldehyde + NADP+ + H2O <=> Betaine + NADPH + 2 H+
- Rhea 30067: betaine aldehyde + NADP(+) + H2O = glycine betaine + NADPH + 2 H(+)
- SABIO-RK 2479: H2O + NADP+ + Betaine aldehyde = H+ + NADPH + Betaine
- ModelSEED rxn01868 (p-Cumic alcohol:NADP+ oxidoreductase; R02566; betaine-aldehyde dehydrogenase): H2O + NADP + Betaine aldehyde = NADPH + 2 H+ + BET
- ModelSEED rxn33130 (p-Cumic alcohol:NADP+ oxidoreductase; betaine-aldehyde dehydrogenase; rxn721_p): H2O + NADP + Betaine aldehyde = NADPH + 2 H+ + BET
- ModelSEED rxn33145 (p-Cumic alcohol:NADP+ oxidoreductase; betaine-aldehyde dehydrogenase; rxn721_x): H2O + NADP + Betaine aldehyde = NADPH + 2 H+ + BET
- VMH BETALDHy: Water + Nicotinamide adenine dinucleotide phosphate + betaine aldehyde => Nicotinamide adenine dinucleotide phosphate - reduced + 2 h + glycine betaine
- VMH r0553: Water + Nicotinamide adenine dinucleotide phosphate + betaine aldehyde => 2 h + Nicotinamide adenine dinucleotide phosphate - reduced + glycine betaine
